MNXR168845: reaction in the MetaNetX namespace

Reaction: reduced [NADPH--hemoprotein reductase] (MNXM1090405) + testosterone (MNXM1363892) + O2 (MNXM735438) = oxidized [NADPH--hemoprotein reductase] (MNXM1090406) + 2beta-hydroxytestosterone (MNXM731189) + H2O (WATER)
Not balanced or not checked.
Compounds:
- reduced [NADPH--hemoprotein reductase] (MNXM1090405; rheaG:11964)
- testosterone (MNXM1363892; chebi:17347), C19H28O2, charge 0, SMILES C[C@]12CC[C@H]3[C@@H](CCC4=CC(=O)CC[C@@]43C)[C@@H]1CC[C@@H]2O
- O2 (MNXM735438; chebi:15379), O2, charge 0, SMILES O=O
- oxidized [NADPH--hemoprotein reductase] (MNXM1090406; rheaG:11965)
- 2beta-hydroxytestosterone (MNXM731189; chebi:137077), C19H28O3, charge 0, SMILES C[C@]12CC[C@H]3[C@@H](CCC4=CC(=O)[C@@H](O)C[C@@]43C)[C@@H]1CC[C@@H]2O
- H2O (WATER; mnx:WATER), H2O, charge 0, SMILES [H]O[H]

The same reaction in each source database:
- Rhea 46300: testosterone + reduced [NADPH--hemoprotein reductase] + O2 = 2-hydroxytestosterone + oxidized [NADPH--hemoprotein reductase] + H2O + H(+)
- Rhea 53264: testosterone + reduced [NADPH--hemoprotein reductase] + O2 = 2beta-hydroxytestosterone + oxidized [NADPH--hemoprotein reductase] + H2O + H(+)
